One subsystem of Gautam2020-Metabolic network of Thermotoga sp. Strain RQ7 (BioModels BIOMD0000001092), a genome-scale metabolic model of Thermotoga sp. RQ7: 8 reactions and 8 genes.
The model assigns no subsystems; reactions are grouped by the KEGG pathway of their KEGG reaction, so a group may be only a fragment of its pathway.

1. Glutamine synthetase, EC 6.3.1.2
   ATP + L-Glutamate + Ammonium => ADP + L-Glutamine + H + Phosphate  (cytosol)
   Genes: TRQ7_RS09360

2. Malate dehydrogenase, EC 1.1.1.37, 1.1.1.299
   L_Malate + NAD <=> H + NADH; Nicotinamide adenine dinucleotide - reduced + Oxaloacetate  (cytosol)
   Genes: TRQ7_RS05350

3. Glycine cleavage system, cytosol, EC 1.4.4.2, 1.8.1.4, 2.1.2.10
   CO2 + 5,10-Methylenetetrahydrofolate + NADH; Nicotinamide adenine dinucleotide - reduced + Ammonium => Glycine + NAD + 5,6,7,8-Tetrahydrofolate  (cytosol)
   Genes: TRQ7_RS03780

4. Glycine Cleavage System, EC 1.4.4.2, 1.8.1.4, 2.1.2.10
   Glycine + NAD + 5,6,7,8-Tetrahydrofolate => CO2 + 5,10-Methylenetetrahydrofolate + NADH; Nicotinamide adenine dinucleotide - reduced + Ammonium  (cytosol)
   Genes: TRQ7_RS03780 and TRQ7_RS03775

5. Glycine hydroxymethyltransferase, reversible, EC 2.1.2.1
   L-Serine + 5,6,7,8-Tetrahydrofolate <=> Glycine + H2O + 5,10-Methylenetetrahydrofolate  (cytosol)
   Genes: TRQ7_RS01050

6. Hydroxypyruvate reductase (NADH), EC 1.1.1.26, 1.1.1.29, 1.1.1.81
   H + Hydroxypyruvate + NADH; Nicotinamide adenine dinucleotide - reduced <=> (R)-Glycerate + NAD  (cytosol)
   Genes: TRQ7_RS07315

7. citrate synthase, EC 2.3.3.16, 2.3.3.1, 2.3.3.3
   Acetyl_CoA + H2O + Oxaloacetate => Citrate + CoA + H  (cytosol)
   Genes: TRQ7_RS03315

8. Oxalate decarboxylase, EC 4.1.1.2
   H + Oxalate => CO2 + Formate  (cytosol)
   Genes: TRQ7_RS07800

Subsystem: Glyoxylate and dicarboxylate metabolism